MNXR195403: O16 antigen polymerase (periplasm)

Reaction: di-trans,octa-cis-undecaprenyl diphosphate (MNXM1364683) + (O16 antigen)3-undecaprenyl diphosphate (MNXM1371357) + H(+) (MNXM1) = (O16 antigen)2-undecaprenyl diphosphate (MNXM1371355) + beta-D-Galf-(1->6)-alpha-D-Glc-(1->3)-alpha-L-Rha-(1->3)-alpha-D-GlcNAc-PP-Und (MNXM1371991)
Mass and charge balanced.
Compounds:
- di-trans,octa-cis-undecaprenyl diphosphate (MNXM1364683; chebi:58405), C55H89O7P2, charge -3, SMILES CC(C)=CCC/C(C)=C/CC/C(C)=C/CC/C(C)=C\CC/C(C)=C\CC/C(C)=C\CC/C(C)=C\CC/C(C)=C\CC/C(C)=C\CC/C(C)=C\CC/C(C)=C\COP(=O)([O-])OP(=O)([O-])[O-]
- (O16 antigen)3-undecaprenyl diphosphate (MNXM1371357; metacycM:CPD0-2280), C157H255N3O82P2, charge -2, SMILES CC(=O)N[C@H]1[C@@H](OP(=O)([O-])OP(=O)([O-])OC/C=C(\C)CC/C=C(/C)CC/C=C(/C)CC/C=C(/C)CC/C=C(/C)CC/C=C(/C)CC/C=C(/C)CC/C=C(/C)CC/C=C(\C)CC/C=C(\C)CCC=C(C)C)O[C@H](CO[C@H]2O[C@H](CO)[C@@H](O)[C@H](O)[C@H]2O)[C@@H](O)[C@@H]1O[C@@H]1O[C@@H](C)[C@H](O)[C@@H](O[C@H]2O[C@H](CO[C@@H]3O[C@@H]([C@H](O)CO)[C@H](O)[C@H]3O[C@H]3O[C@H](CO[C@H]4O[C@H](CO)[C@@H](O)[C@H](O)[C@H]4O)[C@@H](O)[C@H](O[C@@H]4O[C@@H](C)[C@H](O)[C@@H](O[C@H]5O[C@H](CO[C@@H]6O[C@@H]([C@H](O)CO)[C@H](O)[C@H]6O[C@H]6O[C@H](CO[C@H]7O[C@H](CO)[C@@H](O)[C@H](O)[C@H]7O)[C@@H](O)[C@H](O[C@@H]7O[C@@H](C)[C@H](O)[C@@H](O[C@H]8O[C@H](CO[C@@H]9O[C@@H]([C@H](O)CO)[C@H](O)[C@H]9O)[C@@H](O)[C@H](O)[C@H]8O)[C@H]7OC(C)=O)[C@H]6NC(C)=O)[C@@H](O)[C@H](O)[C@H]5O)[C@H]4OC(C)=O)[C@H]3NC(C)=O)[C@@H](O)[C@H](O)[C@H]2O)[C@H]1OC(C)=O
- H(+) (MNXM1; mnx:PROTON), H, charge 1, SMILES [H+]
- (O16 antigen)2-undecaprenyl diphosphate (MNXM1371355; metacycM:CPD0-2268), C123H200N2O57P2, charge -2, SMILES CC(=O)N[C@H]1[C@@H](OP(=O)([O-])OP(=O)([O-])OC/C=C(\C)CC/C=C(/C)CC/C=C(/C)CC/C=C(/C)CC/C=C(/C)CC/C=C(/C)CC/C=C(/C)CC/C=C(/C)CC/C=C(\C)CC/C=C(\C)CCC=C(C)C)O[C@H](CO[C@H]2O[C@H](CO)[C@@H](O)[C@H](O)[C@H]2O)[C@@H](O)[C@@H]1O[C@@H]1O[C@@H](C)[C@H](O)[C@@H](O[C@H]2O[C@H](CO[C@@H]3O[C@@H]([C@H](O)CO)[C@H](O)[C@H]3O[C@H]3O[C@H](CO[C@H]4O[C@H](CO)[C@@H](O)[C@H](O)[C@H]4O)[C@@H](O)[C@H](O[C@@H]4O[C@@H](C)[C@H](O)[C@@H](O[C@H]5O[C@H](CO[C@@H]6O[C@@H]([C@H](O)CO)[C@H](O)[C@H]6O)[C@@H](O)[C@H](O)[C@H]5O)[C@H]4OC(C)=O)[C@H]3NC(C)=O)[C@@H](O)[C@H](O)[C@H]2O)[C@H]1OC(C)=O
- beta-D-Galf-(1->6)-alpha-D-Glc-(1->3)-alpha-L-Rha-(1->3)-alpha-D-GlcNAc-PP-Und (MNXM1371991; metacycM:CPD0-2279), C89H145NO32P2, charge -2, SMILES CC(=O)N[C@H]1[C@@H](OP(=O)([O-])OP(=O)([O-])OC/C=C(\C)CC/C=C(/C)CC/C=C(/C)CC/C=C(/C)CC/C=C(/C)CC/C=C(/C)CC/C=C(/C)CC/C=C(/C)CC/C=C(\C)CC/C=C(\C)CCC=C(C)C)O[C@H](CO[C@H]2O[C@H](CO)[C@@H](O)[C@H](O)[C@H]2O)[C@@H](O)[C@@H]1O[C@@H]1O[C@@H](C)[C@H](O)[C@@H](O[C@H]2O[C@H](CO[C@@H]3O[C@@H]([C@H](O)CO)[C@H](O)[C@H]3O)[C@@H](O)[C@H](O)[C@H]2O)[C@H]1OC(C)=O

The same reaction in each source database:
- ModelSEED rxn09023 (O16 antigen polymerase (periplasm); O16 antigen polymerase; O16AP2pp): (O16 antigen)x2 undecaprenyl diphosphate + O16 antigen undecaprenyl diphosphate = Bactoprenyl diphosphate + (O16 antigen)x3 undecaprenyl diphosphate
